MNXR175344: CARDIOLIPSYN-RXN.c

Reaction: CARDIOLIPIN (MNXM723666) + glycerol (MNXM89612) = 2 L-1-PHOSPHATIDYL-GLYCEROL (MNXM730280)
Mass and charge balanced.
Compounds:
- CARDIOLIPIN (MNXM723666; seedM:cpd22513), C13H16O17P2*4, charge -2, SMILES [*]C(=O)OC[C@H](COP(=O)([O-])OCC(O)COP(=O)([O-])OC[C@@H](COC([*])=O)OC([*])=O)OC([*])=O
- glycerol (MNXM89612; chebi:17754), C3H8O3, charge 0, SMILES OCC(O)CO
- L-1-PHOSPHATIDYL-GLYCEROL (MNXM730280; seedM:cpd27340), C8H12O10P*2, charge -1, SMILES [*]C(=O)OC[C@H](COP(=O)([O-])OC[C@@H](O)CO)OC([*])=O
EC numbers: 2.7.8.-

The same reaction in each source database:
- ModelSEED rxn19256 (CARDIOLIPSYN-RXN.c): 2 L-1-PHOSPHATIDYL-GLYCEROL = Glycerol + CARDIOLIPIN
- ModelSEED rxn19257 (CARDIOLIPSYN-RXN.e): 2 L-1-PHOSPHATIDYL-GLYCEROL = Glycerol + CARDIOLIPIN
- ModelSEED rxn19258 (CARDIOLIPSYN-RXN.p): 2 L-1-PHOSPHATIDYL-GLYCEROL = Glycerol + CARDIOLIPIN
